Reaction: Cortisol + Mineralocorticoid receptor <-> Receptor-ligand complex (SABIO-RK)

Oncorhynchus mykiss: enzyme, nr3c2 (Q9IAC6). Source: A mineralocorticoid-like receptor in the rainbow trout, Oncorhynchus mykiss: cloning and characterization of its steroid binding domain (PMID 10802282).
  Mineralocorticoid receptor + Cortisol => Receptor-ligand complex; tissue testis; recombinant; 4 °C; Activation constant(Cortisol) 5.3e-10 ± 3e-11 M, concentration(Cortisol) 6.8e-10 to 2.1e-08 M, Kd(Cortisol) 1.9e-09 M